Pathway figure: Metal‐Ion‐Incorporated Mussel‐Inspired Poly(Vinyl Alcohol)‐Based Polymer Coating Offers Improved Antibacterial Activity and Cellular Mechanoresponse Manipulation
Paper: PMC9401572
